MNXR162311: L Phosphinothricin N acyltransferase

Reaction: N Acetylphosphinothricin (MNXM1092520) + CoA (MNXM727276) = L Phosphinothricin (MNXM1094027) + acetyl-CoA (MNXM1104266)
Not balanced or not checked.
Compounds:
- N Acetylphosphinothricin (MNXM1092520; biggM:acpptrn)
- CoA (MNXM727276; chebi:57287), C21H32N7O16P3S, charge -4, SMILES CC(C)(COP(=O)([O-])OP(=O)([O-])OC[C@H]1O[C@@H](N2C=NC3=C2N=CN=C3N)[C@H](O)[C@@H]1OP(=O)([O-])[O-])[C@@H](O)C(=O)NCCC(=O)NCCS
- L Phosphinothricin (MNXM1094027; biggM:pptrn)
- acetyl-CoA (MNXM1104266; chebi:57288), C23H34N7O17P3S, charge -4, SMILES CC(=O)SCCNC(=O)CCNC(=O)[C@H](O)C(C)(C)COP(=O)([O-])OP(=O)([O-])OC[C@H]1O[C@@H](N2C=NC3=C2N=CN=C3N)[C@H](O)[C@@H]1OP(=O)([O-])[O-]

The same reaction in each source database:
- BiGG PPTRNACT (L Phosphinothricin N acyltransferase): Coenzyme A + H+ + N Acetylphosphinothricin = Acetyl-CoA + L Phosphinothricin
